inositol-1,3,4-trisphosphate 5/6-kinase
Rhea reaction RHEA:13253

Enzyme classification: EC 2.7.1.159, inositol-1,3,4-trisphosphate 5/6-kinase
Equation: 1D-myo-inositol 1,3,4-trisphosphate + ATP = 1D-myo-inositol 1,3,4,5-tetrakisphosphate + ADP + H(+)
Left side:
- 1D-myo-inositol 1,3,4-trisphosphate [1D-myo-inositol 1,3,4-trisphosphate(6−)]: CHEBI:58414; formula C6H9O15P3, charge -6; SMILES O=P([O-])([O-])O[C@H]1[C@H](O)[C@@H](O)[C@H](OP(=O)([O-])[O-])[C@@H](OP(=O)([O-])[O-])[C@H]1O
- ATP [ATP(4−)]: CHEBI:30616; formula C10H12N5O13P3, charge -4; SMILES Nc1ncnc2c1ncn2[C@@H]1O[C@H](COP(=O)([O-])OP(=O)([O-])OP(=O)([O-])[O-])[C@@H](O)[C@H]1O
Right side:
- 1D-myo-inositol 1,3,4,5-tetrakisphosphate [1D-myo-inositol 1,3,4,5-tetrakisphosphate(8−)]: CHEBI:57895; formula C6H8O18P4, charge -8; SMILES O=P([O-])([O-])O[C@H]1[C@H](O)[C@@H](OP(=O)([O-])[O-])[C@H](OP(=O)([O-])[O-])[C@@H](OP(=O)([O-])[O-])[C@H]1O
- ADP [ADP(3−)]: CHEBI:456216; formula C10H12N5O10P2, charge -3; SMILES Nc1ncnc2c1ncn2[C@@H]1O[C@H](COP(=O)([O-])OP(=O)([O-])[O-])[C@@H](O)[C@H]1O
- H(+) [hydron]: CHEBI:15378; formula H, charge 1; SMILES [H+]
Reaction SMILES (left to right): O=P([O-])([O-])O[C@H]1[C@H](O)[C@@H](O)[C@H](OP(=O)([O-])[O-])[C@@H](OP(=O)([O-])[O-])[C@H]1O.NC1=NC=NC2=C1N=CN2[C@@H]1O[C@H](COP(=O)([O-])OP(=O)([O-])OP(=O)([O-])[O-])[C@@H](O)[C@H]1O>>O=P([O-])([O-])O[C@H]1[C@H](O)[C@@H](OP(=O)([O-])[O-])[C@H](OP(=O)([O-])[O-])[C@@H](OP(=O)([O-])[O-])[C@H]1O.NC1=NC=NC2=C1N=CN2[C@@H]1O[C@H](COP(=O)([O-])OP(=O)([O-])[O-])[C@@H](O)[C@H]1O.[H+]
Status: approved, chemically balanced.
Gene Ontology function: GO:0052726 inositol-1,3,4-trisphosphate 5-kinase activity
Cross-references: Reactome R-HSA-1855172.4; Reactome R-HSA-994140.4; MetaCyc 2.7.1.139-RXN; KEGG R03428

Enzymes curated in Swiss-Prot (28 proteins, 12 organisms):
- Arabidopsis thaliana (Mouse-ear cress): ITPK4, Inositol 1,3,4-trisphosphate 5/6-kinase 4 (O80568; experimental; PMID:17698066); ITPK2, Inositol-tetrakisphosphate 1-kinase 2 (O81893; experimental; PMID:17698066); ITPK1, Inositol-tetrakisphosphate 1-kinase 1 (Q9SBA5; curator inference); ITPK3, Inositol-tetrakisphosphate 1-kinase 3 (Q9SUG3; experimental; PMID:17698066)
- Bos taurus (Bovine): ITPK1, Inositol-tetrakisphosphate 1-kinase (P0C0T1; physiological direction left-to-right and right-to-left; experimental; PMID:8662638)
- Entamoeba histolytica (strain ATCC 30459 / HM-1:IMSS / ABRM): ITPK1, Inositol-tetrakisphosphate 1-kinase (Q9XYQ1; experimental; PMID:10802324)
- Glycine max (Soybean) (Glycine hispida): ITPK1, Inositol-tetrakisphosphate 1-kinase 1 (A7X657; physiological direction left-to-right; experimental; PMID:18474240); ITPK2, Inositol-tetrakisphosphate 1-kinase 2 (A7X665; physiological direction left-to-right; experimental; PMID:18474240); ITPK3, Inositol-tetrakisphosphate 1-kinase 3 (A7X672; physiological direction left-to-right; experimental; PMID:18474240); ITPK4, Inositol-tetrakisphosphate 1-kinase 4 (A7X680; physiological direction left-to-right; experimental; PMID:18474240)
- Homo sapiens (Human): ITPK1, Inositol-tetrakisphosphate 1-kinase (Q13572; physiological direction left-to-right and right-to-left; experimental; PMID:11042108, PMID:17616525, PMID:8662638)
- Zea mays (Maize): ITPK1, Inositol-tetrakisphosphate 1-kinase 1 (Q84Y01; experimental; PMID:12586875)
- Danio rerio (Zebrafish) (Brachydanio rerio): itpk1, Inositol-tetrakisphosphate 1-kinase (Q7ZU91; physiological direction left-to-right and right-to-left; by similarity)
- Gallus gallus (Chicken): ITPK1, Inositol-tetrakisphosphate 1-kinase (Q5F480; physiological direction left-to-right and right-to-left; by similarity)
- Mus musculus (Mouse): Itpk1, Inositol-tetrakisphosphate 1-kinase (Q8BYN3; physiological direction left-to-right and right-to-left; by similarity)
- Oryza sativa subsp. indica (Rice): ITPK5, Inositol-tetrakisphosphate 1-kinase 5 (A0JJZ6; curator inference); ITPK4, Inositol-tetrakisphosphate 1-kinase 4 (A2X4M8; curator inference); ITPK1, Inositol-tetrakisphosphate 1-kinase 1 (A2Z4C5; curator inference); ITPK2, Inositol-tetrakisphosphate 1-kinase 2 (B8AJL9; curator inference); ITPK3, Inositol-tetrakisphosphate 1-kinase 3 (B8AR41; curator inference); ITPK6, Inositol-tetrakisphosphate 1-kinase 6 (B8BDK0; curator inference)
- Oryza sativa subsp. japonica (Rice): ITPK6, Inositol-tetrakisphosphate 1-kinase 6 (Q0J0B2; curator inference); ITPK2, Inositol-tetrakisphosphate 1-kinase 2 (Q10PL5; curator inference); ITPK1, Inositol-tetrakisphosphate 1-kinase 1 (Q33BI9; curator inference); ITPK4, Inositol-tetrakisphosphate 1-kinase 4 (Q6K7B8; curator inference); ITPK3, Inositol-tetrakisphosphate 1-kinase 3 (Q75GI4; curator inference); ITPK5, Inositol-tetrakisphosphate 1-kinase 5 (Q7XBW0; curator inference)
- Xenopus laevis (African clawed frog): itpk1, Inositol-tetrakisphosphate 1-kinase (Q7SY78; physiological direction left-to-right and right-to-left; by similarity)

Literature: PMID:17616525, PMID:17698066, PMID:8662638, PMID:9126335, PMID:10802324, PMID:15837423, PMID:15531582, PMID:11909533
